13 reactions in ModelSEED biochemistry, ordered through shared intermediates.

1. O2 + 2 L-Tyrosine => 2 L-Dopa
  1,2-Benzenediol:oxygen oxidoreductase, rxn00024; EC 1.10.3.1
2. O2 + 2 L-Dopa => 2 H2O + 2 Dopaquinone
  3,4-dihydroxy-L-phenylalanine:oxygen oxidoreductase, rxn00036; EC 1.10.3.1
3. Dopaquinone => H+ + Leucodopachrome
  R02962, rxn11972
4. UDP-glucose + Leucodopachrome => UDP + H+ + cyclo-Dopa 5-O-glucoside
  UDP-glucose:2,3-dihydro-5,6-dihydroxyindole-2-carboxylate 5-O-beta-D-glucosyltransferase, rxn14249; EC 2.4.1.-; dG'0 -18.4 +/- 0.5 kcal/mol (eQuilibrator)
5. H+ + Betalamic acid + cyclo-Dopa 5-O-glucoside <=> H2O + Betanin
  R08820, rxn15804
6. O2 + L-Tyrosine => L-Dopa
  L-tyrosine monooxygenase, rxn24119
7. O2 + L-Dopa => H2O + Dopaquinone
  L-dopa oxidase, rxn23352; EC 1.10.3.-
8. UDP-glucose + Betanidin => UDP + H+ + Gomphrenin-I
  UDP-glucose:betanidin 6-O-beta-D-glucosyltransferase, rxn13960; EC 2.4.1.-; dG'0 -18.3 +/- 0.5 kcal/mol (eQuilibrator)
9. UDP-glucose + Betanidin => UDP + H+ + Betanin
  UDP-glucose:betanidin 5-O-beta-D-glucosyltransferase, rxn14075; EC 2.4.1.-; dG'0 -18.4 +/- 0.5 kcal/mol (eQuilibrator)
10. H+ + Leucodopachrome + Betalamic acid <=> H2O + Betanidin
  R08821, rxn15805
11. Betanidin + UDP-GLUCOSE => UDP + H+ + Betanin
  RXN-8479.c, rxn24956; EC 2.4.1.-; dG'0 -19.0 +/- 0.4 kcal/mol (eQuilibrator)
12. Betanidin + UDP-GLUCOSE => UDP + H+ + Gomphrenin-I
  RXN-8480.c, rxn24957; EC 2.4.1.-; dG'0 -19.0 +/- 0.4 kcal/mol (eQuilibrator)
13. Leucodopachrome + UDP-GLUCOSE => UDP + H+ + cyclo-Dopa 5-O-glucoside
  RXN-8481.c, rxn24958; EC 2.4.1.-; dG'0 -19.1 +/- 0.4 kcal/mol (eQuilibrator)

The MetaCyc pathway above is betacyanin biosynthesis.
Classes: Betalaine Alkaloid Biosynthesis; Alkaloid Biosynthesis; Nitrogen-Containing Secondary Compound Biosynthesis; Secondary Metabolite Biosynthesis
Contained in: superpathway of betalain biosynthesis